Proposed mechanisms by which innate immune responses not only induce inflammation but also skew emerging adaptive immune responses towards a response that amplifies myeloid cell activation in mycobacterial IRIS or COVID-19
COVID-19 and HIV-Associated Immune Reconstitution Inflammatory Syndrome: Emergence of Pathogen-Specific Immune Responses Adding Fuel to the Fire. Nabila Seddiki, et al. Front Immunol. 2021;12:649567. PMC8024517, F1

Proposed mechanisms by which innate immune responses not only induce inflammation but also skew emerging adaptive immune responses towards a response that amplifies myeloid cell activation in mycobacterial IRIS or COVID-19. In the absence of effective adaptive immune responses against (A) mycobacteria in HIV patients with severe CD4+ T cell deficiency and a mycobacterial co-infection, or (B) acute infection with the novel pathogen SARS-CoV-2, innate immune responses are generated that result in activation of monocytes/macrophages, including NLRP3-inflammasome activation. While this does not control the mycobacterial or SARS-CoV-2 infection, it generates a pro-inflammatory cytokine environment that includes IL-18, which skews CD4+ T cell recovery towards a Th1 response after ART is commenced in HIV patients, or induces MAIT cell activation that promotes B cell differentiation through an extra-follicular pathway and the production of a SARS-CoV-2 SP antibody response with pro-inflammatory characteristics, including decreased fucosylation of IgG1 Fc glycans and higher proportions of IgG3 and IgA2 antibodies, which enhances binding of SARS-CoV-2/antibody complexes to activatory FcγRs on macrophages, in COVID-19 patients. In either situation, dysregulated production and activity of multiple pro-inflammatory cytokines and chemokines occurs and has multiple effects, including further recruitment and activation of neutrophils and monocytes, as well as macrophage activation in a positive feedback loop. Inn, innate immune response; Mon/mac, monocytes/macrophages; Neu, neutrophils; MAIT, mucosa-associated invariant T cells; EFB, extra-follicular B cells.

Possible Homo sapiens genes, matched automatically to the figure's text: CD4, IL1B, CCL2, CXCL10, CCL3
